MLK3 Regulates Inflammatory Response via Activation of AP-1 Pathway in HEK293 and RAW264.7 Cells
MLK3 Regulates Inflammatory Response via Activation of AP-1 Pathway in HEK293 and RAW264.7 Cells. Anh Thu Ha, et al. Int J Mol Sci. 2022 Sep;23(18):10874. PMC9501218, F5

Schematic summary of inflammation-regulatory role of MLK3.

Possible Homo sapiens genes, matched automatically to the figure's text: TLR2, TLR3, TLR4
Possible Mus musculus genes, matched automatically to the figure's text: Tlr2, Tlr3, Tlr4, ap
